Relations of Homo sapiens SNORD127 in Comparative Toxicogenomics Database, through Pathway Commons

SNORD127 is affected by Lactic Acid [PMID 30851411].